Velloquercetin
KEGG compound C10194

## Properties
* Formula: C20H16O7
* Exact mass: 368.0896
* Mol weight: 368.34

## Classification
* Lipids > PK  Polyketides > PK12 Flavonoids > PK1211 Flavones and Flavonols
* Phytochemical compounds > Flavonoids > Flavonoids > Flavonols

## Cross-references
* CAS: 139955-63-8
* PubChem: 12380
* LIPIDMAPS: LMPK12112283
* KNApSAcK: C00005099
* NIKKAJI: J451.956F
